lauryl-hydroxychlorobactene glucoside biosynthesis

3 reactions in ModelSEED biochemistry, ordered through shared intermediates.

1. lycopene hydro-lyase (1-hydroxy-1,2-dihydrolycopene-forming) (rxn07374): H2O + Chlorobactene <=> Hydroxychlorobactene. EC 4.2.1.131; dG'0 -1.6 +/- 0.5 kcal/mol (eQuilibrator)
2. unnamed reaction (rxn45011): UDP-glucose + Hydroxychlorobactene <=> UDP + H+ + Hydroxychlorobactene glucoside. EC 2.4.1.M32
3. unnamed reaction (rxn45071): Lauroyl-CoA + Hydroxychlorobactene glucoside <=> CoA + hydroxychlorobactene glucoside laurate. EC 2.3.1.M48; dG'0 -1.3 +/- 0.6 kcal/mol (eQuilibrator)

Classes: C40 Carotenoid Biosynthesis; Tetraterpenoid Biosynthesis; Carotenoid Biosynthesis; Terpenoid Biosynthesis; Secondary Metabolite Biosynthesis